Methylamine Degradation

ModelSEED biochemistry holds 5 reactions in this class.

Broader classes: Amine and Polyamine Degradation; Degradation/Utilization/Assimilation

Pathways whose reactions all fall in this class (2):
- methylamine degradation I (2 reactions)
- methylamine degradation II (3 reactions)